Curated chemical-gene interactions, Comparative Toxicogenomics Database
Organism: Mus musculus

Effects on cell and tissue processes:
- the compound inhibits the reaction [INS protein results in increased establishment of protein localization to plasma membrane], in 3T3-L1 Cells (PMID 30591588)
- the compound inhibits the reaction [[INS protein results in increased establishment of protein localization to plasma membrane] which affects the localization of SLC2A4 protein], in 3T3-L1 Cells (PMID 30591588)

Compound: 9-chloro-2-(2-furyl)-(1,2,4)triazolo(1,5-c)quinazolin-5-imine (MeSH C052410)
